embelin
Bos taurus, Comparative Toxicogenomics Database, MeSH C010945

Interactions in context:
- embelin promotes the reaction [GUCY1B1 protein binds to NOS3 protein] (PMID 20144727)

Effects on cell and tissue processes:
- embelin results in decreased protein denaturation, in Cell-Free System (PMID 32169436)
